MNXR104939: Triiodothyronine exchange

Reaction: 3,3',5-triiodo-L-thyronine (MNXM1013) [side 1] = 3,3',5-triiodo-L-thyronine (MNXM1013) [side 2]
Mass and charge balanced. Transport between compartments.
Compounds:
- 3,3',5-triiodo-L-thyronine (MNXM1013; chebi:533015), C15H12I3NO4, charge 0, SMILES [NH3+][C@@H](CC1=CC(I)=C(OC2=CC=C(O)C(I)=C2)C(I)=C1)C(=O)[O-]

The same reaction in each source database:
- BiGG EX_triodthy_e (Triiodothyronine exchange): Triiodothyronine [model boundary] = Triiodothyronine [extracellular]
- BiGG TRIODTHYt2 (T3 transport via facilitated diffusion): Triiodothyronine [cytosol] = Triiodothyronine [extracellular]
- Rhea 71811: 3,3',5-triiodo-L-thyronine(out) = 3,3',5-triiodo-L-thyronine(in)
- SABIO-RK 13426: Triiodothyronine [inside] <=> Triiodothyronine [outside]
- VMH HMR_6797: 3,3,5-triiodo-L-thyronine [cytosol] => 3,3,5-triiodo-L-thyronine [endoplasmic reticulum]
- VMH TRIODTHYt2: 3,3,5-triiodo-L-thyronine [extracellular] => 3,3,5-triiodo-L-thyronine [cytosol]
